Relations of Homo sapiens prostaglandin D2 in Comparative Toxicogenomics Database, through Pathway Commons

prostaglandin D2 is used to produce prostaglandin F2alpha; prostaglandin J2 [PMID 11907120].